MNXR102269: 5-beta-cytochrome P450, family 27, subfamily A, polypeptide 1

Reaction: (25R)-5beta-cholestane-3alpha,7alpha,26-triol (MNXM1103845) + H(+) (MNXM1) + O2 (MNXM735438) + NADPH (MNXM738702) = (25R)-3alpha,7alpha-dihydroxy-5beta-cholestan-26-al (MNXM1174) + NADP(+) (MNXM5) + 2 H2O (WATER)
Mass and charge balanced.
Compounds:
- (25R)-5beta-cholestane-3alpha,7alpha,26-triol (MNXM1103845; metacycM:CPD-10586), C27H48O3, charge 0, SMILES C[C@@H](CO)CCC[C@@H](C)[C@H]1CC[C@H]2[C@@H]3[C@H](O)C[C@@H]4C[C@H](O)CC[C@]4(C)[C@H]3CC[C@]12C
- H(+) (MNXM1; mnx:PROTON), H, charge 1, SMILES [H+]
- O2 (MNXM735438; chebi:15379), O2, charge 0, SMILES O=O
- NADPH (MNXM738702; chebi:57783), C21H26N7O17P3, charge -4, SMILES NC(=O)C1=CN([C@@H]2O[C@H](COP(=O)([O-])OP(=O)([O-])OC[C@H]3O[C@@H](N4C=NC5=C4N=CN=C5N)[C@H](OP(=O)([O-])[O-])[C@@H]3O)[C@@H](O)[C@H]2O)C=CC1
- (25R)-3alpha,7alpha-dihydroxy-5beta-cholestan-26-al (MNXM1174; metacycM:CPD-10587), C27H46O3, charge 0, SMILES C[C@H](CCC[C@@H](C)C=O)[C@H]1CC[C@H]2[C@@H]3[C@H](O)C[C@@H]4C[C@H](O)CC[C@]4(C)[C@H]3CC[C@]12C
- NADP(+) (MNXM5; chebi:58349), C21H25N7O17P3, charge -3, SMILES NC(=O)C1=CC=C[N+]([C@@H]2O[C@H](COP(=O)([O-])OP(=O)([O-])OC[C@H]3O[C@@H](N4C=NC5=C4N=CN=C5N)[C@H](OP(=O)([O-])[O-])[C@@H]3O)[C@@H](O)[C@H]2O)=C1
- H2O (WATER; mnx:WATER), H2O, charge 0, SMILES [H]O[H]

The same reaction in each source database:
- BiGG P45027A15m (5-beta-cytochrome P450, family 27, subfamily A, polypeptide 1): 2 H2O H2O + Nicotinamide adenine dinucleotide phosphate + 3alpha,7alpha-Dihydroxy-5beta-cholestan-26-al = H+ + Nicotinamide adenine dinucleotide phosphate - reduced + O2 O2 + 3alpha,7alpha,26-Trihydroxy-5beta-cholestane
- VMH P45027A15m: O2 + h + Nicotinamide adenine dinucleotide phosphate - reduced + 5beta-cholestane-3alpha,7alpha,26-triol => 2 Water + Nicotinamide adenine dinucleotide phosphate + 3alpha,7alpha-dihydroxy-5beta-cholestan-26-al
